Crystal Structure of the 6-Hydroxymethyl-7,8-Dihydropterin Pyrophosphokinase•Dihydropteroate Synthase Bifunctional Enzyme from Francisella tularensis
Crystal Structure of the 6-Hydroxymethyl-7,8-Dihydropterin Pyrophosphokinase•Dihydropteroate Synthase Bifunctional Enzyme from Francisella tularensis . Charles W. Pemble, et al. PLoS One. 2010;5(11):e14165. PMC2994781, F1

The HPPK module first uses ATP to convert 6-hydroxymethyl-7,8–dihydropterin (DHP) to 6-hydroxymethyl-7,8–dihydropterin-pyrophosphate (DHPPP) with the release of AMP, and the DHPS module then combines DHPPP with p-aminobenzoic acid (pABA) to generate dihydropteroate (DHPteroate) with the release of pyrophosphate. The pterin-ring atoms are labeled on the DHP substrate.

Candidate Homo sapiens genes, from OCR of the figure and alias matching: DHPS, TF, TH
